Brazilian purpuric fever
KEGG disease H01330
Category: Bacterial infectious disease

Brazilian purpuric fever (BPF) is a pediatric disease caused by Haemophilus influenzae biogroup aegyptius (H. aegyptius) and is often fatal. This disease is characterized by purulent conjunctivitis and subsequent acute onset of nausea, vomiting, hemorrhagic skin lesions, fever, prostration, and shock. Vascular destruction is a distinctive trait.

Pathogens
- Haemophilus influenzae biogroup aegyptius

Classification
- Human diseases in ICD-11 classification > 01 Certain infectious or parasitic diseases > Other bacterial diseases > 1C18  Brazilian purpuric fever
- Genome-based classification of infectious diseases > Bacterial infections > Infections caused by other gamma proteobacteria

Cross-references
- ICD-11: 1C18
- MeSH: D006192

References
- Brenner DJ et al. Biochemical, genetic, and epidemiologic characterization of Haemophilus influenzae biogroup aegyptius (Haemophilus aegyptius) strains associated with Brazilian purpuric fever. J Clin Microbiol 26:1524-34 (1988) PMID:3262623
- Smoot LM et al. Molecular and genetic analysis of iron uptake proteins in the brazilian purpuric fever clone of Haemophilus influenzae biogroup aegyptius. Front Biosci 3:D989-96 (1998) PMID:9727086
- Musher DM. Haemophilus Species Medical Microbiology (1996)
